Pathway figure: Ethylene Signal Transduction
Paper: Ethylene Signal Transduction. YI-FENG CHEN, et al. Ann Bot. 2005 May;95(6):901-915. PMC4246747, F ig . 2
Automatic matches of the figure's words to Homo sapiens gene names (unchecked): MAPK3, ETF1, SLC31A1, MAPK13, ERF, MECR, MAPK12, MAPK8, MAPK10, MAP2K4, MAP2K3, MAP2K7, MAPK1, MAPK14, MAP2K5, MAP2K6, SLC11A1, MAPK9, MAPK11

Caption: Model for ethylene signal transduction that incorporates biochemical features of the pathway components. Soluble protein domains are shown as circles and predicting transmembrane structures are shown as lines. Confirmed components of the pathway are shown in blue; more recently proposed components are shown in orange. In air, ethylene receptors maintain CTR1 in an active state that serves to repress ethylene responses. In ethylene, the repression is relieved. Binding of ethylene inactivates the receptors, thereby inactivating CTR1. As a result, EIN2 is activated and a transcriptional cascade involving the EIN3/EIL and ERF transcription factors is initiated. Both families of transcription factors are involved in regulating ethylene responses. The protein level of EIN3 is lower in the absence of ethylene than in the presence of ethylene, due to degradation by the ubiquitin-proteasome pathway. The figure also incorporates components about which conflicting data has been reported, namely a MAPK module operating downstream of CTR1, and a two-component signalling pathway (AHP and ARR) functioning independently of the CTR1-mediated pathway.
